cytidine(49) in tRNA precursor + S-adenosyl-L-methionine = 5-methylcytidine(49) in tRNA precursor + S-adenosyl-L-homocysteine + H(+)
Rhea reaction RHEA:54140

Left side:
- cytidine(49) in tRNA precursor: GENERIC:13804; reactive part CMP residue (CHEBI:82748, position 49)
- S-adenosyl-L-methionine [S-adenosyl-L-methionine zwitterion]: CHEBI:59789; formula C15H23N6O5S, charge 1; SMILES C[S+](CC[C@H]([NH3+])C(=O)[O-])C[C@H]1O[C@@H](n2cnc3c(N)ncnc32)[C@H](O)[C@@H]1O
Right side:
- 5-methylcytidine(49) in tRNA precursor: GENERIC:13805; reactive part 5-methylcytidine 5'-phosphate residue (CHEBI:74483, position 49)
- S-adenosyl-L-homocysteine [S-adenosyl-L-homocysteine zwitterion]: CHEBI:57856; formula C14H20N6O5S, charge 0; SMILES Nc1ncnc2c1ncn2[C@@H]1O[C@H](CSCC[C@H]([NH3+])C(=O)[O-])[C@@H](O)[C@H]1O
- H(+) [hydron]: CHEBI:15378; formula H, charge 1; SMILES [H+]
Reaction SMILES (left to right): *O[C@H]1[C@@H](O)[C@H](N2C=CC(N)=NC2=O)O[C@@H]1COP(*)(=O)[O-].C[S+](CC[C@H]([NH3+])C(=O)[O-])C[C@H]1O[C@@H](N2C=NC3=C2N=CN=C3N)[C@H](O)[C@@H]1O>>*O[C@H]1[C@@H](O)[C@H](N2C=C(C)C(N)=NC2=O)O[C@@H]1COP(*)(=O)[O-].NC1=NC=NC2=C1N=CN2[C@@H]1O[C@H](CSCC[C@H]([NH3+])C(=O)[O-])[C@@H](O)[C@H]1O.[H+]
Status: approved, chemically balanced.
Gene Ontology function: GO:0016428 tRNA (cytidine-N5)-methyltransferase activity
Specific form of: a cytidine in tRNA + S-adenosyl-L-methionine = a 5-methylcytidine in tRNA + S-adenosyl-L-homocysteine + H(+) (RHEA:61468)

Enzymes curated in Swiss-Prot (3 proteins, 3 organisms):
- Pyrococcus abyssi (strain GE5 / Orsay): PYRAB06230, tRNA (cytosine(49)-C(5))-methyltransferase (Q9V106; experimental; PMID:17470432)
- Escherichia coli (strain K12): rsmF, Ribosomal RNA small subunit methyltransferase F (P76273; physiological direction left-to-right; curator inference; PMID:39495928)
- Schizosaccharomyces pombe (strain 972 / ATCC 24843) (Fission yeast): trm4b, Multisite-specific tRNA:(cytosine-C(5))-methyltransferase trm4b (O13935; physiological direction left-to-right; curator inference; PMID:23074192, PMID:30646830)

Literature: PMID:17470432
